Relations of Homo sapiens KCNJ1 in PhosphoSitePlus, through Pathway Commons

KCNJ1 has its phosphorylation controlled by PRKCA [PMID 12221079, 18547545, 22139477]; SRC [PMID 11719519, 12217858, 12556363, 19706464].